Target: PDE9A
Organism: Homo sapiens
Identifier: O76083
Protein name: High affinity cGMP-specific 3',5'-cyclic phosphodiesterase 9A

Regulation collected from pathway and interaction resources:
- NEURL1 (E3 ubiquitin-protein ligase NEURL1) inhibits PDE9A [SIGNOR; PMID 31068605]
- Signalling regulators without a cited paper, each activates PDE9A: AR, POU2F1 [Wang]
- GATA2 (Endothelial transcription factor GATA-2) induces transcription of PDE9A [PAZAR, Pavlidis2021, DoRothEA confidence D; PMID 17679089]
- GLI1 (Transcription activator GLI1) induces transcription of PDE9A [TFactS; PMID 19095649]
- Binding partners, no direction known: PDE9A [HINT, HPRD; PMID 15210993, 18757755, 19919087, 20121115, 21483814, 22985069, 23025719, 26316540, 26871637, 30916555, 36475653, 16189514]; PHYHIPL [HPRD, HuRI, SPIKE; PMID 16189514]; TRIM32 [HINT, HPRD, HuRI, IntAct, SPIKE; PMID 25910212, 26871637, 16189514, 19060904, 25416956, 31515488, 32296183, 16713569]

Intercellular roles and location: intracellular, plasma membrane, receptor